Ndrg3 mouse PMID:40073135
GO-CAM causal activity model. Organism: Mus musculus.
Gene products: Ndrg3

Activities:
1. activity of Ndrg3 [mutant phenotype: PMID 40073135]
   is causally upstream of or within step 2 (cell maturation) [mutant phenotype: PMID 40073135]
2. cell maturation
   occurs in: T cell [PMID 40073135]
3. activity of Ndrg3 [mutant phenotype: PMID 40073135]
   is causally upstream of or within step 4 (cellular homeostasis) [mutant phenotype: PMID 40073135]
4. cellular homeostasis
   occurs in: T cell [PMID 40073135]
5. activity of Ndrg3 [mutant phenotype: PMID 40073135]
   is causally upstream of or within step 6 (homeostasis of number of cells) [mutant phenotype: PMID 40073135]
6. homeostasis of number of cells
   occurs in: lymphocyte [PMID 40073135]; T cell [PMID 40073135]
7. activity of Ndrg3 [mutant phenotype: PMID 40073135]
   is causally upstream of or within T cell proliferation [mutant phenotype: PMID 40073135]
8. activity of Ndrg3 [mutant phenotype: PMID 40073135]
   is causally upstream of or within T cell apoptotic process [mutant phenotype: PMID 40073135]
9. activity of Ndrg3 [mutant phenotype: PMID 40073135]
   is causally upstream of or within response to interleukin-4 [mutant phenotype: PMID 40073135]
10. activity of Ndrg3 [mutant phenotype: PMID 40073135]
   is causally upstream of or within step 11 (cell quiescence) [mutant phenotype: PMID 40073135]
11. cell quiescence
   occurs in: T cell [PMID 40073135]
12. activity of Ndrg3 [mutant phenotype: PMID 40073135]
   is causally upstream of or within cytokine production [mutant phenotype: PMID 40073135]
13. activity of Ndrg3 [mutant phenotype: PMID 40073135]
   is causally upstream of or within gene expression [mutant phenotype: PMID 40073135]